Polycomb repressive complex

Organism: Homo sapiens

Subunits
Polycomb complex protein BMI-1 (BMI1, UniProt P35226). Component of a Polycomb group (PcG) multiprotein PRC1-like complex, a complex class required to maintain the transcriptionally repressive state of many genes, including Hox genes, throughout development. PcG PRC1 complex acts via chromatin remodeling and modification of histones; it mediates monoubiquitination of histone H2A 'Lys-119', rendering chromatin heritably changed in its expressibility. In the PRC1 complex, it is required to stimulate the E3 ubiquitin-protein ligase activity of RNF2/RING2.
E3 SUMO-protein ligase CBX4 (CBX4, UniProt O00257), EC 6.3.2.-. E3 SUMO-protein ligase which facilitates SUMO1 conjugation by UBE2I. Involved in the sumoylation of HNRNPK, a p53/TP53 transcriptional coactivator, hence indirectly regulates p53/TP53 transcriptional activation resulting in p21/CDKN1A expression. Monosumoylates ZNF131.
Polyhomeotic-like protein 1 (PHC1, UniProt P78364). Component of a Polycomb group (PcG) multiprotein PRC1-like complex, a complex class required to maintain the transcriptionally repressive state of many genes, including Hox genes, throughout development. PcG PRC1 complex acts via chromatin remodeling and modification of histones; it mediates monoubiquitination of histone H2A 'Lys-119', rendering chromatin heritably changed in its expressibility. Required for proper control of cellular levels of GMNN expression.
E3 ubiquitin-protein ligase RING1 (RING1, UniProt Q06587), EC 6.3.2.-. Constitutes one of the E3 ubiquitin-protein ligases that mediate monoubiquitination of 'Lys-119' of histone H2A, thereby playing a central role in histone code and gene regulation. H2A 'Lys-119' ubiquitination gives a specific tag for epigenetic transcriptional repression and participates in X chromosome inactivation of female mammals. Essential component of a Polycomb group (PcG) multiprotein PRC1-like complex, a complex class required to maintain the transcriptionally repressive state of many genes, including Hox genes, throughout development. PcG PRC1 complex acts via chromatin remodeling and modification of histones, rendering chromatin heritably changed in its expressibility. Compared to RNF2/RING2, it does not have the main E3 ubiquitin ligase activity on histone H2A, and it may rather act as a modulator of RNF2/RING2 activity.